MNXR182593: lactate oxidation

Reaction: (S)-lactate (MNXM1371363) + gamma-tocopherol (MNXM733034) = pyruvate (MNXM23) + 2,3-dimethyl-6-phytylbenzene-1,4-diol (MNXM4266)
Not balanced or not checked.
Compounds:
- (S)-lactate (MNXM1371363; chebi:16651), C3H5O3, charge -1, SMILES C[C@H](O)C(=O)[O-]
- gamma-tocopherol (MNXM733034; chebi:18185), C28H48O2, charge 0, SMILES CC1=C(O)C=C2CC[C@@](C)(CCC[C@H](C)CCC[C@H](C)CCCC(C)C)OC2=C1C
- pyruvate (MNXM23; chebi:15361), C3H3O3, charge -1, SMILES CC(=O)C(=O)[O-]
- 2,3-dimethyl-6-phytylbenzene-1,4-diol (MNXM4266; chebi:75921), C28H48O2, charge 0, SMILES CC1=C(O)C=C(C/C=C(\C)CCC[C@H](C)CCC[C@H](C)CCCC(C)C)C(O)=C1C

The same reaction in each source database:
- ModelSEED rxn38896 (lactate oxidation; L-LACTDEHYDROGFMN-RXN.c.chlamyexp.DMPBQ_GAMA-TOCOPHEROL): L-Lactate + gamma-Tocopherol = Pyruvate + 2 H+ + 2,3-Dimethyl-5-phytylquinol
